MNXR154947: Transport of 5(S)-HETE, Diffusion

Reaction: (5S)-hydroxy-(6E,8Z,11Z,14Z)-eicosatetraenoate [side 1] = (5S)-hydroxy-(6E,8Z,11Z,14Z)-eicosatetraenoate [side 2]
Mass and charge balanced. Transport between compartments.

The same reaction in each source database:
- BiGG C04805td (Transport of 5(S)-HETE, Diffusion): 5(S)-HETE [extracellular] = 5(S)-HETE [cytosol]
- BiGG EX_C04805_e (Exchange of 5(S)-HETE): 5(S)-HETE [model boundary] = 5(S)-HETE [extracellular]
- BiGG HMR_0966 (HMR 0966): 5(S)-HETE [endoplasmic reticulum] = 5(S)-HETE [cytosol]
